Candidate Homo sapiens genes, from OCR of the figure and alias matching: PDXP, BRCA1, CHEK2, AURKA

Caption: Model summarizing the main findings of this report. a, In chromosomally stable cancer cells the CHK2-BRCA1 tumor suppressor pathway is required to ensure proper levels of Aurora-A activity at mitotic centrosomes. This ensures proper microtubule plus end assembly rates as a prerequisite for normal progression of mitosis and proper chromosome segregation. b, Either the loss of the CHK2-BRCA1 tumor suppressor pathway or an overexpression of AURKA results in enhanced levels of Aurora-A at mitotic centrosomes, which triggers increased microtubule assembly rates. This, in turn, causes transient spindle geometry abnormalities facilitating the generation of erroneous microtubule-kinetochore attachments and lagging chromosomes as a source for chromosome missegregation. Thus, increased microtubule assembly rates represent a key trigger for perpetual chromosome missegregation, which is associated with reduced tumor growth in vitro and in vivo.
Paper: Increased microtubule assembly rates mediate chromosomal instability in colorectal cancer cells. Norman Ertych, et al. Nat Cell Biol. ;16(8):779-791. PMC4389786, F8
Pathway figure: Model summarizing the main findings of this report
